hexabromocyclododecane (part 1 of 3)
Mus musculus, Comparative Toxicogenomics Database, MeSH C089796

Hexabromocyclododecane results in decreased expression of mRNA:
- Prxl2c, Abcc1, Abcc10, Abcc5, Abcc8, Abcd3, Abce1, Abhd6, Abi1, Abr, Abt1, Acadl, Acadsb, Acadvl, Acbd3, Acbd4, Acbd6, Ace, Ace2, Acp1, Acsl3, Acsl4, Actr3, Acvr1, Acvrl1, Acyp1, Adam10, Adamts9, Adar, Adat2, Add1, Adh5, Adm2, Adnp, Adprh, Aebp1, Aebp2, Tle5, Afap1, Aff1, Afg3l1, Aftph, Aga, Agap2, Agbl5, Agfg1, Agl, Agpat4, Agps, Agrn, Ahi1, Aifm2, Ajm1, Akirin2, Akna, Akr1b10, AKR1C3, Akt3, Aktip, Alad, Aldh18a1, Aldh1l2, Aldh3a2, Aldh6a1, Aldoc, Alg3, Alg9, Amacr, Ambp, Ambra1, Amfr, Amigo3, Amt, Amz1, Anapc16, Ank2, Ank, Ankle2, Ankrd1, Ankrd11, Ankrd28, Ankrd40, Ankrd6, Anln, Ano10, Antkmt, Anxa11, Anxa3, Anxa5, Ap1g1, Ap2a1, Ap3m1, Ap3s2, Apba3, Aph1a, Aplp1, Apobec1, Apool, App, Araf, Arf1, Arfgap3, Arhgap10, Arhgap19, Arhgap22, Arhgap23, Arhgap24, Arhgap25, Arhgap5, Arhgef2, Arid5a, Arid5b, Arl13b, Arl14ep, Arl2, Arl3, Arl6, Arnt, Arpc2, Arpc5, Asah1, Asb12, Ascc1, Ascc2, Ascc3, Asf1a, Asrgl1, Atcay, Ate1, Atf4, Atf5, Atg101, Atg12, Atg13, Atg4d, Atg5, Atg9a, Atl1, Atl2, Atmin, Atosa, Atp11c, Atp2a2, Atp2b1, Atp2b4, Atp5f1d, Atp5f1e, Atp5pb, Atp6v1g1, Atxn10 (PMID 29177809)
- Atxn2, Atxn2l, B3gnt2, B4galt7, Babam1, Bahd1, Baiap2, Banf1, Banp, Basp1, Bax, Bcat1, Bcdin3d, Bcl10, Bcl2l1, Bcl2l13, Bend6, Bhlhe40, Bloc1s2, Bltp3b, Blvrb, Blzf1, Bmal1, Bmp6, Bmper, Bmpr1a, Bola1, Borcs5, Bpgm, Braf, Brca2, Brd7, Brd8, Babam2, Brk1, Brox, Btbd1, Btbd10, Btg1, Btnl9, Btrc, C1qtnf6, C9orf72, Ca12, Ca7, Cab39, Cabin1, Cables2, Calr, Calu, Camk2d, Capns1, Capza2, Card9, Carhsp1, Cars1, Cask, Cast, Cbln2, Cbln4, Cbx4, Ccar1, Ccdc107, Ccdc124, Ccdc181, Ccdc186, Washc3, Ccdc66, Ccdc88a, Ccdc90b, Ccdc91, Ccm2, Ccndbp1, Ccng1, Ccng2, Ccni, Ccpg1, Ccr4, Cd33, Cd47, Cd59a, Cd74, Cdadc1, Cdc16, Cdc27, Cdc37l1, Cdc42bpa, Cdc42bpg, Cdc42ep1, Cdc42ep4, Cdc42se2, Cdc73, Cdca4, Cdk15, Cdk17, Cdk2, Cdk5rap2, Cdkal1, Cdkn1a, Cdkn2aip, Cdkn3, Cdpf1, Cdr2, Cebpb, Cenpe, Cenpl, Cep162, Cep350, Cep57l1, Cep78, Cep85, Cers4, Cers6, Cfap126, Cfap36, Cggbp1, Chac1, Chchd3, Chchd6, Cherp, Chm, Chmp2a, Chmp4b, Chpt1, Chst11, Ciapin1, Clasp1, Clasp2, Cldn12, Cldnd1, Clic4, Clint1, Clmn, Cln8, Clock, Clptm1, Cmc2, Cmtr1, Cnbp, Cnih4, Cnn1, Cnot3, Cnppd1, Cnst, Cntrob, Coa8, Coasy, Cog3, Cog6, Col14a1 (PMID 29177809)
- Col18a1, Col4a2, Col5a2, Col6a2, Col8a2, Commd7, Copa, Copb2, Cops7a, Copz2, Coq10a, Coq2, Coq9, Coro2a, Coro6, Cox14, Cox15, Cox4i1, Cox7a2l, Cox7b, Cox8b, Cpd, Cpeb4, Cplane1, Cpn1, Cr1l, Creb3l2, Crebl2, Creld1, Crhbp, Crlf1, Crlf2, Crls1, Crtc1, Cryz, Cryzl1, Cs, Csf2ra, Csnk1a1, Csnk1g1, Csrp1, Csrp2, Ctdsp1, Ctnna1, Ctnnal1, Cul3, Cwf19l1, Cxxc1, Cyb561, Cyb561a3, Cyb5a, Cyb5r1, Cyld, Cyp2j13, Cyp8b1, Czib, Daam1, Dagla, Dbi, Dbndd2, Dbt, Dcaf15, Dctn3, Dctn6, Dcun1d1, Dcun1d3, Dcun1d4, Ddah2, Ddit3, Ddr2, Ddt, Ints6l, Ddx52, Dennd10, Dennd3, Dennd4c, Dennd5b, Dennd6a, Depdc1b, Derl3, Des, Desi2, Dgat2, Dgcr6, Dgka, Dgkb, Dguok, Dhrs1, Dhrs7, Dhrs9, Dhx15, Diaph1, Diaph3, Dip2b, Dld, Dlg1, Dlg4, Dlgap2, Dmtf1, Dnajb2, Dnajb5, Dnajb9, Dnajc1, Dnajc12, Dnajc18, Dnajc21, Dnajc3, Dnajc4, Dnajc5, Dnal4, Dnhd1, Dnm1l, Dock1, Dock4, Dpp10, Dpp7, Dpy19l3, Dpysl2, Dsn1, Dst, Dstyk, Dtnbp1, Dtx2, Dtx3, Dus2, Dusp11, Dusp14, Dusp16, Dusp18, Dusp19, Dusp3, Dusp4, Dusp5, Dusp6, Dym, Dync1h1, Dync1i2, Dync2li1, Dynlt2b, Dynlt3, Ebpl, Echdc2, Eci2, Eda2r, Edem1, Edem3, Eea1, Eef1b2, Eef1e1, Eefsec (PMID 29177809)
- Efr3a, Eftud2, Egr1, Egr3, Ehd1, Ehd4, Ehhadh, Eif1, Eif2ak3, Eif2b3, Eif2b5, Eif3h, Eif3i, Eif3k, Eif4e2, Eif4ebp1, Eif4ebp2, Eif4g3, Eif6, Elac1, Elavl4, Elmod3, Elovl1, Emc7, Emd, Enc1, Eno2, Enpp1, Entpd5, Entpd7, Epb41l2, Epb41l3, Epha10, Ephx1, Epn2, Eprs1, Eps15, Eps15l1, Erc1, Erlin1, Ermn, Ero1a, Ero1b, Erp44, Errfi1, Espn, Esr2, Esx1, Etfa, Etfrf1, Ethe1, Ets2, Etv6, Exoc2, Exoc6, Exoc7, Exog, Exosc3, Exosc8, Exph5, Ext1, F2r, F3, Fads1, Fads3, Faf1, Faf2, Fahd1, Faim2, Fam114a1, FAM127A, Fam135a, Fam171a2, Atpsckmt, Fam204a, Fam229b, Fam3a, Fam43a, Ripor1, Ciao2b, Farsb, Fblim1, Fbln1, Fbln2, Fbrsl1, Fbxl17, Fbxl5, Fbxo11, Fbxo4, Fbxw2, Fbxw4, Fcgrt, Fcna, Fcsk, Fdx1, Fer, Fetub, Fez2, fh, Fhl3, Fkbp11, Fkbp5, Fkbp7, Fktn, Flnb, Fmo2, Fmr1, Fn1, Fnbp1l, Fndc3a, Fndc3b, Fntb, Fos, Fosb, Fosl2, Foxo3, Fpgt, Frmd5, Frmd6, Fstl4, Fto, Ftsj1, Fuca2, Fundc1, Fundc2, Fuom, Fyn, G2e3, Gabarapl1, Gabpb1, Gabre, Gadd45b, Gadd45g, Galc, Galk1, Galns, Galnt1, Gars1, Gata2, Gba1, Gbe1, Gbp4, Gch1, Gchfr, Gclm, Gcnt2, Gdi1, Gdnf, Ggct, Ggnbp2 (PMID 29177809)
- Ggps1, Ggta1, Ghdc, Ghitm, Gipc1, Gkap1, Glce, Glipr2, Glrx3, Gltp, Gna13, Gnai3, Gnao1, Gnas, Gng8, Gnpda1, Golga2, Golga4, Golga5, Golga7, Got1, Gp1bb, Gpa33, Gpam, Gpatch2, Gpatch2l, Gpatch8, Gpbar1, Gpbp1, Gpc1, Gpd1l, Gpd2, Gphn, Gpkow, Gpr107, Gpr137b, Gpr146, Gpr180, Gpr37l1, Gpt2, Grb14, Gria2, Grk3, Grn, Gsdmd, Gstm1, Gstm3, Gstm5, Gstz1, Gtpbp10, Gtpbp2, Gtse1, Guca1a, Gys1, H1f10, H1f4, H1f5, H2ac14-ps, H2aj, H2-M5, H4c8, Hacd4, Hace1, Hapln4, Haus8, Hax1, Hbp1, Hbs1l, Hcfc1r1, Hdac1, Hdac3, Hdac4, Hdac7, Hddc2, Hdx, Heca, Heg1, Herpud1, Hes5, Hexb, Hif1a, Hint3, H13, Hmbs, Hmces, Hmgb3, Hmgcl, Hmgcr, Hmox1, Hnrnpc, Hnrnpk, Homer1, Hook2, Hoxa7, Hoxb8, Hpf1, Hr, Hs3st2, Hsd17b10, Hspa5, Hspa9, Hspb6, Hspb8, Hspg2, Htr6, Hyi, Iars1, Ica1, Idh1, Idh2, Ier2, Ier3, Ier5, Ifi27, Ifi30, Ifngr1, Ifrd1, Ift122, Ift56, Ift80, Igbp1b, Igfbp6, Igsf8, Ikbip, Ikzf4, Il12a, Il17ra, Il17rc, Il1rap, Il4ra, Il6st, Impact, Impdh1, Inhba, Inpp5j, Insig2, Insr, Ints10, Ints12, Ints7, Ip6k1, Irf1, Irf2bp2, Irf2bpl, Isg20, Crppa, Itch, Itfg1, Itga6, Itgb1 (PMID 29177809)
- Itgb1bp1, Itpr1, Itpr3, Jade1, Jade3, Jagn1, Jak2, Jdp2, Jmjd8, Jph1, Jph3, Junb, Kansl2, Kat5, Katnb1, Kbtbd2, Kcmf1, Kcnh8, Kcnip4, Kcnk4, Kcnq2, Kctd9, Kdelr3, Kdm2a, Kdm3b, Kdm4a, Kdm5a, Kdm6b, Khdrbs3, Kidins220, Kif11, Kif3a, Kif7, Kifap3, Kifc3, Kirrel1, Klf10, Klf11, Klf2, Klf4, Klf5, Klf6, Klhl25, Klkb1, Krcc1, Kremen1, Krit1, Krt14, Krt18, Krtap19-3, Krtcap2, Kynu, L1cam, Lactb, Lamc1, Lamtor2, Lasp1, Lax1, Lca5, Lclat1, Lcorl, Lemd3, Leprotl1, Lgals1, Lgals4, Lgals8, Lim2, Limd2, Lims1, Lingo1, Litaf, Lman1, Lmf1, Lmo4, Lnpk, Lonp1, Loxl1, Lpar4, Lpcat3, Adgrl2, Lpin1, Lrig3, Lrp1, Lrp10, Lrp8, Lrrc1, Lrrc17, Lrrc49, Lrrfip2, Lsm11, Lsp1, Lss, Ltbr, Luc7l2, Lysmd3, Lyst, Lzts3, Maco1, Macrod1, Madcam1, Madd, Maff, Mafg, Magi1, Magi3, Mamdc2, Man2b2, Map1lc3a, Map2k7, Map3k2, Map3k4, Map4, Mapk11, Mapk13, Mapk4, Mapk6, Mapt, Marchf6, Marchf8, Mbd6, Mbnl2, Mccc2, Mcemp1, Mcph1, Mcpt8, Mcts1, Mcu, Mdm2, Mdm4, Me1, Med1, Med13, Med27, Mef2a, Mettl14, Mettl16, Mettl25, Mettl5, Mex3c, Mfap3l, Mfn1, Slc60a1, Oga, Mgp, Mib2, Mical1, Micu1, Mid1ip1, Mien1, Mier1 (PMID 29177809)
- Micos10, Mknk1, Mkrn1, Mllt10, Mlxip, Mmaa, Mmel1, Mmp11, Mmp24, Mmp28, Mnat1, Mob1a, Mocs2, Mok, Mon2, Mospd1, Mpg, Mpnd, Mro, Mroh1, Mrpl1, Mrpl52, Mrps10, Mrps26, Mrps31, Mrps33, Mrrf, Msantd4, Msmo1, Msrb3, Mtch1, Mterf3, Mtfmt, Mtfr1, Mthfd2, Mthfd2l, Mtif2, Mtmr3, Mtmr9, Mtus1, Mtx2, Mtx3, Pwwp3b, Mus81, Mvb12a, Mvb12b, Mvk, Mvp, Mybl1, Mycbp2, Myh10, Myh8, Myl1, Myo18a, Myo6, Myo7a, Myo9a, Mzb1, N4bp1, Naa15, Naaa, Nab1, Nab2, Nacc1, Naga, Nampt, Nans, Napb, Nars1, Naxd, Naxe, Nbas, Nbea, Nbr1, Ncam1, Ncapd3, Ncoa7, Ndc80, Ndfip1, Ndfip2, Ndufa2, Ndufa7, Ndufb2, Ndufb9, Ndufc1, Ndufs4, Ndufv1, Ndufv3, Necap1, Necap2, Nek1, Nek7, Nelfa, Nenf, Neo1, Neurl1a, Nf1, Nfat5, Nfatc4, Nfe2l1, Nfia, Nfil3, Nfkb2, Nfkbia, Nfkbiz, Nfu1, Nfx1, Nfyb, Nfyc, Ngef, Ngly1, Ngrn, Nipbl, Nipsnap2, Nkiras2, Nktr, Nkx2-2, Nme1, Nmral1, Nmt1, Nol3, Nop14, Npc2, Npdc1, Npepps, Npnt, Nprl3, Nr1d1, Nr1d2, Nr2c2, Nr3c1, Nrip1, Nrip2, Nrk, Nrxn1, Nsa2, Nt5dc1, Nub1, Nubpl, Nucb2, Nudcd2, Nudt1, Nudt14, Nudt2, Nup93, Oas2, Ocrl, Odc1, Ogfod1, Ogg1 (PMID 29177809)
- Olfm2, Olig1, Onecut2, Opn1mw, Opn5, Optn, Or10j5, Or12j5, Or1ad1, Or2l13b, OR2M5, Or7a37, Orc6, Ormdl1, Ormdl3, Osbp, Osbpl3, Osbpl8, Osbpl9, Osgepl1, Ostc, Ostf1, Otub2, Oxct1, P2rx4, P4ha2, Pabir2, Pacs2, Pacsin2, Pafah1b2, Pals2, Pan2, Tent2, Tent4b, Papss1, Paqr4, Parn, Parvb, Pawr, Pax3, Pax9, Paxbp1, Paxx, Pcdh17, Pced1a, Pcid2, Pcif1, Pck2, Pcm1, Pcnt, Pcnx1, Pcnx4, Pcsk1, Pcsk4, Pctp, Pcyox1, Pdcd10, Pde10a, Pde4d, Pde5a, Pde6d, Pdgfrb, Pdia3, Pdia4, Pdia6, Pdlim7, Pdp1, Pdpk1, Pdrg1, Pdzrn3, Pea15a, Pef1, Peli1, Peli2, Per2, Pfdn1, Pfdn5, Pfkfb1, Pfkm, Pfkp, Pgf, Pgk1, Pglyrp1, Pglyrp3, Pglyrp4, Pgrmc1, Phf10, Phf2, Phf21a, Phf7, Phlda1, Pi4k2b, Pias2, Pias3, Picalm, Pigt, Pik3c2a, Pik3cb, Pink1, Pip5k1a, Pitrm1, Piwil4, Pja2, Pkmyt1, Pkn2, Pknox1, Pkp2, Plaur, Plcb4, Plekha1, Plekhg2, Plekho2, Plin2, Plin3, Plk3, Plod2, Plpbp, Pltp, Plxnb1, Pmvk, Pnma8a, Pnoc, Pnpla8, Pnpt1, Pnrc1, Pnrc2, Pola1, Pold4, Polk, Polr1f, Polr2a, Polr2c, Pomc, Por, Pou2f1, Pou3f3, Pou6f1, Ppfia4, Ppie, Ppip5k1, Ppip5k2, Ppp1cb, Ppp1r10, Ppp1r13l, Ppp1r15a, Ppp1r15b, Ppp1r18, Ppp2r3a, Ppp2r3c, Ppp2r5c (PMID 29177809)
- Ppp2r5e, Ppp3ca, Ppp3cb, Ppp4r2, Ppp6r2, Ppp6r3, Ppwd1, Prdx6, Primpol, Prkacb, Prkar1a, Prkar2a, Prkar2b, Prkcd, Prkci, Prkdc, Prkra, Prmt2, Prmt3, Prr11, Prr5, Prrc1, Prrg2, Prune2, Psat1, Psd, Psma6, Psmd11, Psmd8, Psme4, Psph, Ptgir, Ptgis, Ptgs1, Ptgs2, Ptk2, Ptp4a2, Ptpdc1, Ptpn12, Ptpn13, Ptpn14, Ptprf, Ptprg, Ptprn, Ptrh1, Pum2, Pum3, Nectin1, Pycr1, Pygb, Pyroxd1, Qki, R3hcc1l, R3hdm2, Rab10, Rab14, Rab1a, Rab28, Rab2a, Rab39b, Rab3gap2, Rab5a, Rab6a, Rab8a, Rabgap1l, Rabggtb, Rabif, Rabl6, Racgap1, Rad23a, Rad23b, Rad51ap1, Rad9a, Ralb, Raly, Ranbp3, Rap1gds1, Rap2c, Rars2, Rasa4, Rb1, Rb1cc1, Rbbp9, Rbfox2, Rbm20, Rbm26, Rbm45, Rbms1, Rbms3, Rbp4, Rbpj, Rcc2, Rce1, Rcn3, Reep6, Rel, Rell1, Renbp, Rer1, Rest, Rfesd, Rfk, Rft1, Rfx5, Rgcc, Rgs19, Rhbdd1, Rhbdf2, Rhoc, Rin1, Rlbp1, Rlf, Rmnd5a, Rmnd5b, Rnd3, Rnf103, Rnf125, Rnf13, Rnf14, Rnf144a, Rnf19a, Rnf2, Rnf31, Rnf7, Rnpepl1, Rock2, Rpl22l1, Rpl26, Rpl41, Rpl7l1, Rps10, Rps14, Rps20, Rps6ka3, Rps8, Rpsa, Rptor, Rrad, Rras, Rras2, Rrbp1, Rsf1, Rsph9, Rtraf, Runx1, S100a13, Samm50, Saraf, Sbf2, Scamp1 (PMID 29177809)
- Scara3, Scd1, Scfd1, Scg2, Scpep1, Scrn1, Sdcbp, Sdccag8, Sdf2l1, Sec11c, Sec13, Sec14l1, Sec16b, Sec22b, Sec23a, Sec23b, Sec24a, Sec24b, Sec31a, Sec62, Secisbp2l, Sel1l, Selenok, Sema3f, Sema4c, Sema4d, Senp5, Sepsecs, Septin11, Septin8, SERHL2, Serinc3, Serp1, Serpina5, Serpinb6a, Serpine1, Sertad1, Sertad2, Sertm1, Setbp1, Sf1, Sgpl1, Sgsm1, Sh2b3, Sh2d3c, Sh2d6, Sh3bp4, Sh3bp5, Sh3glb1, Sh3rf2, Shc3, Shf, Shisa5, Sik2, Sike1, Sil1, Simc1, Sirt2, Sirt4, Skil, Slc12a1, Slc12a5, Slc12a8, Slc16a11, Slc16a14, Slc1a4, Slc1a5, Slc20a1, Slc20a2, Slc23a2, Slc24a1, Slc25a13, Slc25a18, Slc25a20, Slc25a30, Slc25a36, Slc25a37, Slc25a4, Slc25a44, Slc25a46, Slc27a1, Slc2a1, Slc2a3, Slc2a6, Slc2a8, Slc30a1, Slc30a7, Slc35a2, Slc35b1, Slc35h1, Slc38a1, Slc38a7, Slc39a1, Slc39a14, Slc39a9, Slc3a1, Slc3a2, Slc41a2, Slc4a7, Slc50a1, Slc66a2, Slc6a9, Slc7a5, Slc9a3, Slc9b1, Slf1, Slf2, Slk, Sltm, Smad1, Smad2, Smad5, Smap1, Smc5, Smchd1, Ppp4r3b, Smim14, Smim3, Smn1, Smu1, Snap23, Snd1, Snhg16, Snrnp27, Snrnp48, Sntg1, Snx14, Snx16, Snx2, Snx25, Snx33, Sorcs2, Sowaha, Sox17, Sox9, Sp3, Spag4, Sparc, Spart, Spata6, Spats2, Spcs3, Spryd3, Spryd7, Sptbn1, Sptlc2, Spty2d1, Sqstm1, Srebf2, Srf (PMID 29177809)
- Srgap2, Srp14, Srp9, Srpk2, Srpra, Srr, Srrd, Srxn1, Ss18l2, Ssbp2, Itprid2, Ssna1, Ssr1, Ssu72, St6gal1, Stac2, Stam, Stambpl1, Stard3, Stard3nl, Stat1, Stat3, Stat5a, Stat5b, Stbd1, Stil, Stk17b, Stk24, Stk25, Stk3, Stk32a, Stk38, Stk40, Stmn4, Stom, Stoml1, Stra6, Strbp, Strip1, Strn3, Stt3a, Stx16, Stx17, Stx6, Stx7, Stx8, Stxbp2, Stxbp3, Suclg2, Sugt1, Sun2, Syap1, Syce1l, Syde2, Syne3, Synj2bp, Syt13, Syt15, Tab1, Tacstd2, Taf12, Taf5, Taf9, Tamalin, Tanc1, Tank, Tars1, Tars2, Tax1bp1, Tbc1d1, Tbc1d20, Tbc1d23, Tbc1d2b, Tbc1d31, Tbc1d5, Tbc1d8b, Tbc1d9b, Tbca, Tbce, Tbcel, Tbl2, Tbrg1, Tbx21, Tcea1, Tcf20, Tcf25, Tcf7, Tcirg1, Tcn2, Tcof1, Tctn1, Tdp1, Tdrd3, Tead1, Tecr, Terf1, Tesc, Tfb1m, Tfcp2, Tff1, Tfg, Tgfb1, Thbs3, Thoc2, Thpo, Tial1, Tiam2, Timm21, Timm8a1, Tinf2, Tiparp, Tiprl, Tle3, Tlk2, Tm2d1, Tm9sf3, Tmbim6, Tmcc3, Tmed2, Tmed3, Tmed5, Tmed9, Tmem106b, Tmem109, Tmem120a, Tmem131, Tmem135, Tmem138, Tmem147, Tmem150b, Tmem160, Tmem161a, Tmem168, Tmem184b, Tmem184c, Tmem192, Vma12, Pacc1, Tmem209, Tmem219, Tmem231, Tmem255a, Cdc50a, Tmem38b, Tmem59, Tmem60, Tmem63b, Tmem9, Tmem94, Tmx2 (PMID 29177809)
- Tmx3, Tmx4, Tnfaip2, Tnfrsf12a, Tnfrsf1a, Tnip1, Tnks, Tnp2, Tnpo1, Tnpo2, Tns2, Tns3, Tob2, Tom1l2, Tomm7, Top2b, Tor1aip2, Tor2a, Tox4, Trp53bp1, Trp53inp2, Tpbg, Tpm1, Tpmt, Tpra1, Tpst2, Tra2b, Traf7, Tram2, Trappc14, Trappc6a, Trib3, Trim23, Trim24, Trim25, Trim35, Trim37, Trim38, Trim45, Trim58, Trio, Trip12, Trip4, Trit1, Trnp1, Tsc1, Tsc22d3, Tsen15, Tspan17, Tspan31, Tspan4, Tspyl4, Ttc19, Ttc28, Ttc39b, Ttc39c, Ttll1, Ttr, Ttyh2, Tuba4a, Tubal3, Tubb2b, Tubb6, Tubg1, Tubgcp2, Tubgcp4, Tusc3, Txn2, Txnip, Uaca, Uba2, Uba3, Uba6, Ubald1, Ubald2, Ube2e2, Ube2l3, Ube2q2, Ube2w, Ubl7, Ubqln4, Ubr2, Ubr5, Uchl3, Uevld, Ufm1, Uhmk1, Uhrf2, Uimc1, Ulk4, Usf2, Ush2a, Uso1, Usp3, Usp32, Usp35, Usp37, Usp47, Usp48, Usp9x, Uvrag, Uxt, Vars1, Vasp, Vat1, Vcpip1, Vcpkmt, Vegfa, Vezt, Vgf, Vhl, Vim, Vipr2, Vps13a, Vps13b, Vps39, Vps52, Vps8, Wars1, Wbp1l, Wbp2, Wdfy2, Wdr1, Wdr33, Wdr36, Wdr70, Wdr83, Wdsub1, Wipf2, Wipi1, Wipi2, Wnk4, Wnt9a, Wsb1, Wwox, Xbp1, Xpa, Xpr1, Xrcc4, Xrcc6, Yars1, Yeats2, Yif1a, Yipf4, Yipf5, Ykt6, Ypel5, Ythdf1, Ythdf3, Zar1 (PMID 29177809)
- Zbtb22, Zbtb24, Zbtb25, Zc3h18, Zc3hav1, Tut7, Zdhhc14, Zdhhc17, Zdhhc19, Zdhhc2, Zdhhc20, Zdhhc21, Zeb1, Zfand6, Zfp119a, Zfp36, Zfp53, Zfp57, Zfp68, Zfr, Zic1, Zkscan3, Zmym2, Zfp106, Zfp146, ZNF180, ZNF267, Zfp277, ZNF292, ZNF317, Noazfp, Zfp346, Zfp365, Zfp367, ZNF384, ZNF443, Zfp445, ZNF483, Zfp518b, Zfp74, Zfp580, Zfp608, Zfp622, ZNF627, Zfp697, ZNF7, Zfp523, ZNF780B, Zfp800, Zpr1, Zscan26, Zscan30, Zswim4, Zxdc, Zyg11b (PMID 29177809)
- Abca7, B3gnt5, Fbxo28, Icos, Musk, Nrtn, Pou2f2, Rock1, Sprr1a, Tgfb3, Thsd1, Tonsl (PMID 24680724)
- Eapp, Lztfl1, Tars3 (PMID 29935226)
- Bcl2 (PMID 35950316)

Hexabromocyclododecane results in increased expression of mRNA:
- Aamdc, Aar2, Aatf, Abca15, Abca2, Abca4, Abca9, Abcb6, Abcb8, Abcf1, Abcf2, Abhd14b, Abhd16a, Abi3bp, Ablim1, Abt1, Acaa2, Acaca, Acad8, Acly, Aco1, Acox1, Acoxl, Acrv1, Acsl5, Acsm1, Acsm5, Acss2, Actb, Actg1, Actl6a, Actn4, Actr1a, Actr6, Acyp2, Adam12, Adam22, Adamts18, Adamts3, Adgra1, Adgra2, Adgrl1, Adk, Adpgk, Adra1b, Adrm1, Adsl, Agap3, Agpat3, Ahctf1, Ahsa1, Aifm1, Aipl1, Ak1, Akap1, Akap10, Akap8, Akt1, Akt1s1, Akt2, Alg5, Allc, Alpl, Amdhd2, Ampd3, Anapc10, Anapc11, Anapc2, Anapc4, Ankrd10, Ankrd13c, Ankrd49, Anp32a, Ap1m1, Ap1s2, Ap4m1, Apex1, Hap1, Apex2, APOBEC3B, Apoc3, Aqr, Arfip2, Arhgap17, Arhgef1, Arhgef25, Arhgef7, Arl10, Arl2bp, Arl6ip1, Arl6ip4, Armc1, Armc12, Arpp19, Arvcf, Asap2, Asb5, Asb6, Asl, Asph, Aspscr1, Asz1, Atad3a, Atg16l1, Atic, Atm, Atoh8, Atox1, Atp13a1, Atp13a2, Atp5mj, Atp5pf, Atp6v0d1, Atp6v1e1, Atrx, Atxn7, Aurka, Aurkb, Axin2, B4galt6, B9d1, Baalc, Bace2, Bag2, Bag4, Bag6, Baiap2l1, Bak1, Bap1, Bard1, Bcat2, Bckdhb, Bckdk, Bcl7c, Bdp1, Bid, Bmf, Bms1, Bnc1, Bop1, Bora, Brap, Brcc3, Brpf1, Bsnd, Bzw1, C1d, C1ql1, Ca14, Cacna2d2, Cacybp (PMID 29177809)
- Caml, Cand2, Capn13, Caprin1, Capsl, Capzb, Cars2, Cartpt, Casd1, Casp2, Casp3, Catsperb, Cbfa2t3, Cbll1, Vma22, Ccdc136, CCDC169-SOHLH2, Ccdc171, Ccdc88b, Ccdc88c, Ccdc92, Ccdc97, Ccl25, Ccnb2, Ccnd3, Ccr8, Ccsap, Cct3, Cd177, Cd24a, Cda, Cdc123, Cdc25c, Cdc34, Cdc37, Cdc42se1, Cdc45, Cdca3, Cdca5, Cdca8, Cdh8, Cdhr5, Cdk1, Cdk19, Cdk2ap1, Cdk8, Cdkn2a, Cdkn2c, Cdyl2, Cebpz, Cenatac, Cenph, Cenpt, Cenpu, Cenpv, Cep295, Cep68, Cep89, Cetn2, Cetn3, Cfap144, Cfap410, Chaf1b, Chat, Chchd4, Chp1, Chrna6, Chsy1, Chtf18, Ciao1, Cib2, Cic, Cimip2c, Cip2a, Cited1, Cited2, Ckap4, Cklf, Cks1b, Clcn4, Clec3b, Clp1, Clptm1l, Clrn2, Clta, Cmss1, Cnot8, Cntfr, Cntnap4, Col2a1, Col4a5, Col6a1, Col6a3, Comtd1, Copg1, Cops2, Cops8, Copz1, Coq4, Coq7, Cox10, Cox15, Cox19, Cox7a2, Cox7b2, Cpa5, Cpeb1, Cpsf7, Cpt1a, Cptp, Crb2, Creb3, Crebbp, Crip1, Crip2, Crispld2, Crtap, Cryab, Csad, Cse1l, Csn1s2b, Csnk2a2, Ctbp1, Ctc1, Ctdp1, Cthrc1, Ctnnbl1, CTRB2, Ctsa, Ctso, Cuedc2, Cul7, Cwc15, Cxadr, Cxxc5, Cyfip1, Cyp27b1, Cyth3, D3Ertd751e, Ferry3, Dapk1, Dazap2, Dbh, Dbn1, Dcaf13, Dcaf17, Dcaf8, Dcakd, Dck, Dclk1 (PMID 29177809)
- Dcp1a, Dctd, Dcx, Ddost, Ddx1, Ddx10, Ddx21, Ddx24, Ddx31, Ddx39a, Ddx46, Ddx49, Ddx51, Ddx54, Ddx6, Decr1, Defb3, Degs1, Dennd5a, Dera, Det1, Gsdme, Dhfr, Dhrsx, Dhx16, Dhx30, Dhx37, Dhx8, Dhx9, Disp2, Dkc1, Dkk1, Dkk2, Dkk3, Dlst, Dlx6, Dmbt1, Dmbx1, Dnaaf2, Dnaaf5, Dnaja1, Dnaja2, Dnajb1, Dnajb4, Dnajb6, Dnajc7, Dnajc9, Dnmt3b, Dock5, Dock7, Dock9, Dok3, Dpagt1, Dph5, Dpp3, Dpp9, Drg1, Drg2, Dtd1, Dtl, Dtymk, Dusp28, Dvl2, Dvl3, Dync1li2, Dynll1, Dyrk1b, E2f1, E2f3, Ebag9, Ebf2, Ebna1bp2, Ece2, Ecrg4, Ect2, Edc3, Edn1, Efcab14, Efhd2, Egln2, Ei24, Eif1ax, Eif2b1, Eif2b4, EIF2S3, Eif3b, Eif3l, Eif4e, Eif4enif1, Eif4g1, Eif5b, Elavl1, Elk1, Elk3, Elmo1, Elmod1, Elob, Elp2, Elp5, Elp6, Emb, Emc10, Emc4, Emc8, Emilin1, Emilin2, Enah, Eng, Enkd1, Ensa, Entrep2, Eny2, Epb41l1, Epop, Eral1, Ercc3, Ercc6l, Erg28, Ergic2, Esco2, Esrra, Ess2, Esyt3, Etl4, Exoc6b, Exosc1, Exosc10, Extl2, Ezr, Faap24, Ramac, Otulinl, Fam120a, Retreg3, Fam13b, Fam149b, Fam222a, Fam53a, Pimreg, Ripor2, Fam91a1, Ciao2a, Fam98a, Fam98b, Fancd2, Fance, Fancg, Fasn, Fastkd1, Fastkd2, Fbxl15 (PMID 29177809)
- Fbxo42, Fcf1, Fen1, Fes, Fgf4, Fgfrl1, Fibp, Fignl1, Fkbp8, Flot1, Flt3, Fmnl1, Fmnl2, Fnip2, Folr1, Foxj2, Foxp4, Fpgs, Frmd8, Ftsj3, Fus, Fxyd3, Gabrg2, Gadd45gip1, Gale, Galk2, Gamt, Garin2, Gart, Gas5, Drc4, Gatd3a, Gcc1, Gcdh, Gemin5, Get1, Gfm1, Gfus, Gga2, Ggact, Ggt1, Gins2, Gins4, Gipc2, Git1, Gja8, Glcci1, Gle1, Glp2r, Glrx, Gls2, Glt8d1, Gmcl1, Gmnn, Gmpr, Gna11, Gnl1, Gnptab, Golga1, Golt1b, Gon4l, Gorasp1, Gpaa1, Gpat4, Gpatch4, Gpd1, Gpm6a, Gpn3, Gpr155, Gpr171, Gphr, Gprc5b, Gps1, Gps2, Gpsm1, Grwd1, Gsk3a, Gtf2h2, Gtf2h3, Gtf3c1, Gtf3c3, Gtf3c4, H1f7, H2bc4, Hacd3, Hagh, Haghl, Hand2, Harbi1, Hars1, Haus2, Hcfc1, Hddc3, Hdgfl3, Hdgfl2, Helq, Hgh1, Hic1, Hilpda, Hipk2, Hira, Hk1, Hlx, Hnrnpab, Hnrnpd, Hnrnpdl, Hnrnph2, Homer3, Hoxb9, Hoxc9, Hpca, Hrc, Hrh3, Hsbp1, Hsp90ab1, Hspa12a, Hspa2, Hspa8, Hspb9, Htr2b, Hyal2, Hypk, Icmt, Id1, Id3, Idh3a, Idh3b, Idh3g, Ifitm2, Ifnb1, Ift140, Igbp1, Igdcc4, Igf2, Igf2bp3, Il5, Ilf2, Imp4, Ina, Inka2, Inmt, Inpp5e, Inppl1, INS, Ints1, Ints3, Ints4, Ip6k2, Ipo11, Ipo13 (PMID 29177809)
- Ipo9, Ippk, Iqgap1, Iqgap2, Irak1bp1, Irf2bp1, Irf9, Itgb4, Jmy, Jpt1, Kat14, Kat2a, Kazald1, Kbtbd4, Kbtbd7, Kcnab1, Kcnb1, Kcnh6, Kcnk16, Kcnk7, Kcnn3, Kctd15, Poglut2, Kdm2b, Khdrbs2, Kif1b, Kif20a, Kif21b, Kif23, Kif2c, Kif3c, Kifbp, Klhdc4, Klhl2, Klhl24, Klhl29, Kmt2d, Knop1, Kntc1, Kpna3, Krr1, Krt13, Krt16, Krt2, Krt75, Kxd1, L3mbtl1, L3mbtl2, Lama3, Lamp3, Lamp5, Large1, Lcmt1, Ldb1, Ldha, Lef1, Lemd2, Leo1, Letmd1, Lgals3bp, Lgals7, Lgr5, Limch1, Limk1, Lin28b, Lin37, Lipe, Lix1, Llgl1, Lmf2, Lmnb1, Lncpint, Lnpep, Lnx2, Lrit2, Lrp4, Lrpprc, Lrr1, Lrrc10, Lrrc14, Lrrc3b, Lrrc41, Lrrc47, Lrrn3, Lsm14b, Lsm3, Lsm8, Luc7l, Lyset, Lzts1, Lzts2, M6pr, Macc1, Mad1l1, Mad2l1, Maged1, Magohb, Mak16, Man2a2, Map1s, Map3k11, Map3k12, Map7d1, Map7d2, Mapk14, Marveld1, Marveld3, Mast2, Mbd2, Mbd3, Mbtd1, Mcf2, Mcf2l, Mcm10, Mcm3ap, Mcm4, Mcm7, Mcrs1, Mctp2, Mdfi, Mdh1, Mdn1, Med29, Med6, Megf10, Megf11, Men1, Mepce, Mesd, Mest, Metap1, Metrn, Metrnl, Mfap2, Mfn2, Mfsd1, Slc75a1, Mia3, Mib1, Mical3, Micu2, Mief2, Mier2, Miga2, Mink1, Minpp1, Mipep, Mlec, Mlh1, Mllt6 (PMID 29177809)
- Mmab, Mmgt1, Mmp12, Mmp15, Mob1b, Mogs, Mpc1, Mppe1, Mprip, Mrfap1, Mrgbp, Mri1, Mrpl18, Mrpl20, Mrpl3, Mrpl36, Mrpl4, Mrpl45, Mrpl47, Mrpl49, Mrps12, Mrps18a, Mrps2, Mrps22, Mrps25, Mrps5, Mrps6, Mrps7, Msi1, Msl3, Mta3, Mtap, Mtcl2, Mtfr1l, Mthfd1, Mthfsd, Mtx1, Muc5ac, Mul1, Mxi1, Myb, Myc, Myg1, MZT2A, N4bp2, Eef1akmt1, Naa10, Naa50, Naf1, Naglu, Nagpa, Nbeal2, Ncapd2, Ncaph2, Ncbp2, Ncln, Nde1, Ndufa1, Ndufa5, Ndufa8, Ndufa9, Ndufaf4, Ndufb11, Ndufs1, Necab1, Nedd4l, Nefh, Neil2, Nek2, Nelfe, Neurl1b, Nexn, Nfatc2, Nfic, Nfs1, Nfya, Ngdn, Ngfr, Nherf2, Nhp2, Nif3l1, Nisch, Nkiras1, Nkrf, Nkx2-5, Nle1, Nln, Nob1, Noc4l, Nod2, Nol11, Nom1, Nono, Nop10, Nop9, Npat, Nptxr, Nqo2, Nr2c1, Nr2f2, Nrp2, Nsdhl, Nsfl1c, Nsl1, Nsmaf, Nsmf, Nsun5, Nt5c2, Nt5c3b, Ntrk1, Nubp2, Nudc, Nup107, Nup133, Nup155, Nup160, Nup205, Nup214, Nup50, Nup85, Nup98, Nxt1, Obscn, Odf1, Ofd1, Olfm1, Onecut3, Or13j1, Or2a5, Or4c126, Or8b53, Otulin, Oxtr, P3h1, P3h3, Pa2g4, Paf1, Pafah1b3, Pagr1a, Paics, Pak3, Palb2, Pard3, Park7, Parp12, Parva, Paxip1, Pbdc1, Pcbd1, Pcdh15 (PMID 29177809)
- Pcdh7, Pcdha12, Pcdhb12, Pcdhgc4, Pcgf3, Pclaf, Pcna, Pcp4l1, Pcsk1n, Pdcd11, Pdcd4, Pde3a, Pde4a, Pdik1l, Pdlim3, Pdxdc1, Pelp1, Pex3, Pex5l, Pex6, Pfn1, Pgam2, Pgam5, Pgp, Pgpep1, Phactr3, Phax, Phb1, Phb2, Phc3, Phf12, Phip, Phox2a, Phtf1, Pibf1, Piezo2, Pigp, Pik3c2b, Pik3ip1, Pik3r1, Pin1, Pip5k1b, Pip5k1c, Pitpna, Pitpnm2, Piwil1, Pla2g3, Plcb3, Plekha3, Plrg1, Pmm1, Pmm2, Pnn, Pno1, Pnpla6, Pnpla7, Podxl, Pofut1, Poldip2, Pole, Pole2, Pole3, Polr1a, Polr1b, Rpa2, Polr1d, Polr2b, Polr2e, Polr2f, Polr3e, Polr3f, Pomgnt1, Pomp, Pop1, Plpp1, Ppid, Ppig, Ppih, Ppil3, Ppp1r11, Ppp1r14b, Ppp1r7, Ppp1r8, Ppp2cb, Ppp2r1a, Ppp2r1b, Ppp2r2c, Ppp2r2d, Ppp2r5d, Ppp5c, Pprc1, Pptc7, Pqbp1, Prcc, Prdm4, Prdx1, Prdx3, Prelid2, Prep, Prim1, Prkce, Prkg1, Prkn, Prkrip1, Prmt1, Procr, Prodh, Proser1, Prpf18, Prpf31, Prpf4b, Prpf8, Prph, Prpsap2, Prr14, Prrc2a, Prss12, Prss32, Psd3, Psma1, Psma2, Psma4, Psmb1, Psmb2, Psmb4, Psmb8, Psmc1, Psmc3, Psmc3ip, Psmc4, Psmc5, Psmd1, Psmd13, Psmd2, Psmd3, Psmf1, Psmg2, Ptcd3, Pten, Ptf1a, Ptn, Ptp4a3, Ptpmt1, Ptpn20, Ptpn4, Ptpn9, Ptpra, Ptprcap, Puf60, Pura, Pus7, Pusl1 (PMID 29177809)
- Pwwp3a, Pxdc1, Pxylp1, Pym1, Qpctl, Rab34, Rab35, Rab38, Rab5if, Rabgap1, Rad51, Xrcc2, Rae1, Raf1, Rapgef1, Rara, Rasal1, Rasl10b, Rbbp4, Rbck1, Rbfa, Rbm10, Rbm14, Rbm17, Rbm28, Rbm39, Rbm42, Rbm46, Rbm4b, Rbm8a, Rbmx, Rbmx2, Rbmxl1, Rbp1, Rbpms, Rbx1, Rcbtb2, Rcor2, Rdx, Recql, Reep2, Reep4, Rela, Rere, Rerg, Rexo2, Rexo4, Rfc4, Rfx4, Rgl1, Rgl2, Rgs4, Rhbdl1, Rhoa, Ripk1, Rmnd1, Rnaseh1, Rnaseh2a, Rnd1, Rnd2, Rnf139, Rnf144b, Rnf145, Rnf149, Rnf168, Rnf187, Rnf207, Rnf214, Rnf34, Rnf5, Rnf6, Rnpep, Rnps1, Rpap3, Rpgr, Rpgrip1, Rpl14, Rpl30, Rpn1, Rpp25l, Rps21, Rrn3, Rrp1, Rrp36, Rrp7a, Rrp8, Rsad1, Rsl1d1, Rsph14, Rsrp1, Rsu1, Rtf1, Rtn2, Rtn4rl1, Ruvbl1, Ruvbl2, Saa3, Sac3d1, Sall3, Samd14, Sap30l, Sart1, Sart3, Sav1, Scaf8, Scamp5, Scand1, Scap, Scly, Scp2d1, Sdc3, Sdcbp2, Entr1, Sdhd, Sec11a, Sec23ip, Selplg, Sema3a, Sema4a, Sema4b, Sephs1, Selenon, Septin6, Septin9, Selenow, Serbp1, Serf1, Setdb1, Sf3a3, Sf3b1, Sf3b3, Sfpq, Sfxn5, Sgk1, Sgms1, Sgms2, Sgta, Sh2b1, Sh3gl2, Sh3rf1, Sem1, Shmt1, Siah1b, Sik1, Sin3a, Sirt7, Skic8, Mtrex, Skp1, Slamf8, Slc10a3 (PMID 29177809)
- Slc10a7, Slc11a2, Slc12a2, Slc12a7, Slc12a9, Slc16a13, Slc16a3, Slc25a10, Slc25a12, Slc25a23, Slc25a5, Slc27a6, Slc29a1, Slc35a5, Slc35b2, Slc35f6, Slc36a1, Slc37a3, Slc38a6, Slc39a6, Slc44a3, Slc46a3, Slc49a4, Slc4a1ap, Slc5a12, Slc5a6, Slc66a1, Slc6a13, Slc7a2, Slc9a5, Slc9a9, Slco3a1, Slit3, Slmap, Slpi, Smarca1, Smarca4, Smarcad1, Smarcc2, Smarcd1, Smarce1, Smg5, Smg6, Smg8, Smoc1, Smpd4, Smpdl3b, Smyd4, Snai2, Snap47, Snapc4, Snapc5, Snapin, Sncaip, Snf8, Snip1, Snrnp200, Snrnp70, Snrpb, Snrpd1, Snrpd3, Snrpg, Snx15, Snx17, Snx3, Snx4, Snx5, Sobp, Socs2, Socs4, Sos2, Sox10, Sox21, Sox5, Spaca7, Spata19, Spata46, Speg, Spen, Sphk2, Sphkap, Spns1, Spock2, Sppl2b, Sprtn, Spryd4, Spsb4, Sptan1, Sqle, Srm, Srrm2, Srrt, Srsf1, Srsf10, Srsf11, Srsf5, Srsf6, Srsf7, Ss18l1, Ssc5d, St3gal2, St3gal5, Stag1, Stard7, Stk11, Stoml2, Strap, Sucla2, Sugp2, Sumo2, Supt6, Supv3l1, Surf1, Suv39h2, Syk, Synm, Sypl1, Syt10, Szt2, Tada2a, Taf11, Taf1c, Tamm41, Taok1, Tap2, Tardbp, Tars3, Tas2r105, Tatdn1, Tax1bp3, Tbc1d14, Tbcb, Tbp, Tbx20, Tcf4, Tcta, Tdrd7, Tedc2, Tenm3, Tex13b, Tex264, Tfip11, Tfpi, Tfrc, Tgif2, Thap11, Thap12, Thap7, Thoc1, Thoc3 (PMID 29177809)
- Thra, Timm10, Timm13, Timm17a, Tlcd1, Tm9sf1, Tmed1, Tmeff1, Tmem132a, Tmem144, Tmem169, Tmem176a, Tmem176b, Tmem177, Tmem183a, Tmem201, Tmem208, Tmem234, Tmem237, Tmem33, Tmem41a, Tmem54, Tmem64, Tmem80, Tmem87a, Tnfrsf1b, Tnfrsf4, Tnfrsf9, Tnk2, Tnni1, Toe1, Tomm22, Tomm40, Topbp1, Tpgs1, Tpi1, Tppp, Tpr, Tprn, Tpst1, Traf5, Traf6, Traip, Trappc13, Trappc3, Trem3, Trib2, Trim11, Trim16, Trim27, Trim28, Trim3, Trim46, Trip13, Trmt112, Trmt6, Trnt1, Ro60, Trpc7, Tsc2, Tsc22d4, Tsen34, Tsg101, Tspan3, Tspan32, Tsr1, Tssk2, Ttc14, Ttc27, Ttc7, Ttf1, Ttf2, Tti1, Tti2, Tuba1b, Tuba1c, Tuba8, Tubb3, Tubb4b, Tubb6, Tubgcp3, Tubgcp5, Tulp3, Tusc2, Twnk, Txlng, Txndc11, Txnl4a, Tyms, Tyro3, Tysnd1, Tyw1, U2surp, Uap1l1, Ubap2, Ube2c, Ube2e3, Ube2s, Ube3b, Ube3c, Ube4a, Ubfd1, Ublcp1, Ubn1, Ubr7, Ubtf, Uchl1, Uck2, Ucp2, Ugdh, Ugp2, Ulk1, Umps, Unc50, Ung, Upf3b, Uqcrb, Uqcrc1, Urb1, Usp1, Usp14, Usp19, Usp21, Usp40, Usp46, Usp5, Usp7, Utp20, Vash2, Vat1l, Vcf1, Vegfb, Vil1, Vipas39, Virma, Vps13c, Vps16, Vps29, Vps35, Vps53, Vrk1, Vwa7, Wasl, Bud23, Wdfy4, Wdr12, Wdr26, Wdr3, Wdr43, Wdr74 (PMID 29177809)
- Wdr81, Wdtc1, Wrap53, Wwc2, Xrcc1, Xrcc5, Yaf2, Ybx3, Yme1l1, Ywhag, Zar1l, Zbed3, Zbp1, Zbtb26, Zbtb41, Zbtb42, Zbtb45, Zc3h18, Zcchc17, Zdhhc12, Zdhhc16, Zdhhc5, Zdhhc6, Zdhhc8, Zeb2, Zfand2b, Zfpm1, Zftraf1, Zkscan8, Zmat2, Zmat3, Zmpste24, Zmym1, Zmym5, Zmynd19, Zfp12, Zfp24, ZNF251, Zfp385a, Zkscan17, Zfp507, Zfp512b, Zfp672, Zfp704, Zfp706, Zfp770, ZNF778, Zfp787, ZNF93, Znfx1, Zpr1, Zranb3, Zscan22, Zscan29, Zw10, Zwilch (PMID 29177809)
- Bax (PMID 35950316)
- Ppara (PMID 24398136)

Hexabromocyclododecane affects the expression of mRNA:
- Acad9, Acot4, Acot7, Afap1l2, Agpat5, Ahcy, Akap8l, Alyref, Api5, Asf1b, Atad2, Atg10, Atp5if1, Atp5mc1, Atp6v1f, Atrnl1, Auh, Azin2, B4galt3, Bag5, Bcs1l, Birc5, Brd9, Brip1, Bysl, C1qbp, Cacfd1, Cacnb1, Cad, Camk2n1, Carm1, Cbx5, Ccdc86, Ccna2, Ccnc, Ccne2, Ccnl2, Cd40, Cdc20, Cdc23, Cdc6, Cdca7, Cdk6, Cdkn1b, Cenpo, Cep19, Cfl1, Chaf1a, Champ1, Chd1l, Chek1, Chst2, Cinp, Clk1, Cltb, Cluh, Cnot9, Commd1, Cox6c, Crebrf, Crem, Ctsd, Cxcl2, Dcaf6, Dchs1, Ddhd1, Ddit4, Ddx39b, Ddx56, Dhcr24, Dido1, Dnph1, Dpy19l4, Dpy30, Dstn, Dusp10, Dut, E2f2, E2f7, E2f8, Eif3e, Eif5, Emid1, Enox1, Enpp3, Epb41, Ermp1, Etv5, Exosc2, Exosc7, Fam111a, Fam13c, Sack1d, Fancd2os, Farsa, Fbxl20, Fbxo5, Fbxw5, Fkbp1a, Fkbp4, Foxm1, Fscn1, Fuca1, Fxr2, G3bp1, Gadd45a, Gatad2a, Gemin7, Gins1, Glrx2, Gpm6b, Gsr, H2bc12, Hat1, Heatr1, Heatr3, Hnrnph3, Hopx, Hoxd1, Hras, Hsph1, Id2, Idi1, Ift25, Igfbp4, Igflr1, Incenp, Ins1, Ints2, Kctd10, Kdm3a, Kdm5b, Kdm7a, Kif18b, Krt24, Laptm4b, Lig1, Lpar6, Lrrc40, Lrrc59, Lrrc8a, Lsm2, Lsm6, Ltbp4, Mapre2, Mcm2, Mcm5, Mcm6, Meaf6, Med8 (PMID 29177809)
- Melk, Mlh3, Mmachc, Mmd, MORC2, Mrpl11, Mrpl13, Mrps18b, Mrps23, Mrs2, Mtf1, Mtfr2, Mxd3, Mybbp1a, Mybl2, Myo1b, N4bp2l1, Nasp, Ncdn, Ncs1, Ndufa13, Ndufa6, Niban1, Nifk, Noa1, Noct, Nol6, Nolc1, Nop2, Nop56, Nqo1, Nrep, Nsun3, Nt5c, Nup62, Nupr1, Oaz2, Otud4, Ovca2, P2rx7, Pabpc4, Paip2, Parp2, Parp8, Pbk, Phactr2, Phyh, Pi16, Plat, Plk4, Pnma5, Pola2, Pold2, Polr3g, Polr3gl, Pop7, Ppan, Ppil2, Ppm1g, Ppp1ca, Ppp4c, Pramel1, Prc1, Prim2, Prpf38a, Psmd6, Pycr3, Rad51d, Rad52, Rangap1, Raver1, Rbm27, Rbm34, Rbms2, Recql4, Retsat, Rev3l, Rfxank, Rnf126, Rogdi, Rpp30, Rps29, Rrm1, Rrm2, Rttn, Scaper, Scarb2, Sec63, Sel1l3, Senp1, Sesn3, Setd1b, Sf3a1, Sgce, Sigmar1, Slc35a4, Slc35b4, Snw1, Spag5, Srfbp1, Srsf2, Srsf4, St8sia5, Stard10, Stip1, Stx5a, Suv39h1, Syt12, Tacc3, Tada1, Taf15, Tagln, Tbc1d10b, Tbl1xr1, Tbl3, Tbrg4, Tcf12, Tcf19, Tcp11l2, Tex261, Tfap4, Tfdp1, Tgfbi, Timeless, Tk1, Tmc6, Tmem214, Tmem216, Tmem37, Tmem97, Topors, Trp53, Trp53inp1, Ift54, Trem2, Trps1, Tspyl1, Ttll12, Ttll3, Tubb4a, Tymp, Ube2m, Ubxn8, Uhrf1, Unc93b1, Urgcp, Usp44, Vbp1, Vps33a, Wbp11 (PMID 29177809)
